Text mining of the figure suggests these Homo sapiens genes: IL11, STAT3, IL6

Caption: Schematic representation of the major targetable events during STAT3 activation, and the corresponding compounds with cancer-preventive properties.
Paper: Targeting Inflammation in Cancer Prevention and Therapy. Jelena Todoric, et al. Cancer Prev Res (Phila). ;9(12):895-905. PMC5142754, Figure 3
Pathway figure: Targeting Inflammation in Cancer Prevention and Therapy
